2-hydroxyprophylphosphonate-CMP (cpd33336) in ModelSEED biochemistry

formula C12H19N3O11P2, charge -2, mass 443.243; SMILES CC(O)CP(=O)([O-])OP(=O)([O-])OC[C@H]1O[C@@H](n2ccc(N)nc2=O)[C@H](O)[C@@H]1O; InChIKey VQDRQBLAARRQFV-JANFQQFMSA-L

Synonyms: HPP-CMP; cytidine 5'-{[hydroxy(2-hydroxypropyl)phosphonoyl]phosphate}; cytidylyl-2-hydroxypropylphosphonate

MetaCyc CPD-21482; ChEBI 142877

Formed in:
- 2 S-Adenosyl-L-methionine + Donor-H2 + 2-hydroxyethylphosphonate-CMP <=> S-Adenosyl-homocysteine + L-Methionine + 2 H+ + 5'-Deoxyadenosine + Acceptor + 2-hydroxyprophylphosphonate-CMP (rxn44579, EC 2.1.1.308)
- 2 S-Adenosyl-L-methionine + Donor-H2 + 2-hydroxyethylphosphonate-CMP <=> S-Adenosyl-homocysteine + L-Methionine + 5'-Deoxyadenosine + Sulfur-Acceptors + 2-hydroxyprophylphosphonate-CMP (rxn54605)
Consumed in:
- H2O + 2-hydroxyprophylphosphonate-CMP => CMP + H+ + 2-Hydroxypropylphosphonate (rxn44546)